SIF2 regulon
Saccharomyces cerevisiae S288c, YEASTRACT+

Systematic name: YBR103W
Product: Sif2p
Targets: 432 genes: 0 with DNA binding evidence, 432 with expression evidence, 0 with both
Sign: positive means that the factor raises the gene's expression

Microarray analysis - WT vs TF Deletion (indirect evidence; Reimand 2010, PMID 20385592). Strain BY4741; S288C; R1158. Condition: Standard YPD conditions Dataset ewxtracted from The Longhorn Array Database (LAD). Transcription factor gene deletion. Genes positively regulated (310):
SIF2, YMC2, YBR137W, PCS60, PEX34, ABP1, AAD3, GCS1, HEM3, AIR2, MDH3, NAT1, ARP2, DAD1, KIN1, ARG82, UME6, AHA1, LYS4, CHL4, EXG2, RNH202, SWA2, YPR1, DXO1,
VPS74, GPI17, PCM1, BUD16, PXP1, MIG3, SMB1, DSE1, YER158C, TMT1, YFL068W, YFL067W, RGD2, WWM1, VTC2, SAD1, YFR006W, HIS2, CDC14, DUG1, IRC7, ZRT1, YGL159W, PEX14, TAF6,
PYC1, YGL039W, BUD9, YGR079W, PIL1, YGR117C, VPS62, YHB1, LSC2, NOP19, APL6, RNH70, CWC22, PAU12, YHL050C, YSC84, RRM3, PUT2, INM1, YHR054C, RRP4, TOM71, YHS7, ARO9, SKG6,
PHO12, YHR217C, YHR219W, UBP7, REV7, HIS5, LYS12, EPS1, DSN1, LYS1, ACO2, MTC1, GZF3, MRX12, TAH11, KCH1, NNF1, YJR128W, BAT2, DBR1, PGM1, RAD27, YKL111C, KTI12, AAT1,
CWP1, HOT13, STB6, TFA1, TCD2, PUT3, VPS1, OSH6, CAF4, PTR2, HIF1, RTT109, DNM1, RFU1, ALT1, ERG27, YLR101C, YLR108C, RKM5, TOS4, HRD3, BUR2, BNA5, YLR232W, LCB5,
NEJ1, YLR269C, DCS1, NNT1, MEC3, COQ11, ACO1, PEX30, NMA1, VRP1, DIC1, YLR349W, REH1, AFG2, SPP382, MAG2, CNA1, CAR2, SST2, PAU4, YLR462W, YLR463C, YRF1-4, YRF1-5, YML133C,
YML131W, GTR1, ATR1, DAK1, YOX1, VRL1, YMR027W, MSN2, CSM3, ARG7, RCO1, AIP1, HFD1, STO1, FDO1, ALD3, ALD2, RTP1, HSC82, GCV2, ERG12, ERG8, ORA1, BCH1, RNT1,
SCS7, FCP1, ATM1, PRE5, YRF1-6, AAD14, EMW1, SKP2, STB1, PCL1, PRM1, ORC5, RTC4, SLA2, ZWF1, NAR1, CSL4, SSU72, DUG3, IPI3, RHO5, YNL165W, CUZ1, SPC98, NAF1,
DMA2, YNL108C, YAF9, YNL095C, RHO2, YNL089C, EOS1, RNH201, SFB2, SLM2, LAP2, BDP1, IDH1, NCE103, BCL1, FAP1, SEC12, ABZ1, DBP6, LYS9, AIF1, PAU6, FRE7, GRE2, YOL150C,
TRM11, MCH4, MSH2, ATG19, MDM20, YOL057W, THI20, LAG2, CSI2, TOP1, PET127, BUB3, STI1, EXO1, ETT1, VHS3, NRT1, SGO1, CDC21, UFE1, PTC5, WTM2, MKK1, YOR263C, MCH5,
FAA1, GNT1, PMT3, FRT1, MYO2, SCD5, REV1, MSC6, GDS1, SCP1, NDD1, FEX1, YRF1-7, FEX2, CLN2, BBP1, HSP82, THI6, RKM1, AFT2, DDC1, POS5, RTT10, CUP9, GIP3,
YPL136W, TFB2, VPS30, BEM3, PEX25, SSU1, BRO1, SEN54, YPL068C, RGL1, ALD6, KTR6, VPS16, MET12, SWI1, ULA1, PDH1, SUT2, EAF3, NTO1, TAH18, TFB4, MET16, AIM2, RFA1,
PHO11, YBL113C, ETR1, YPK3, LAS21, GYP6, YBR219C, LYS20, LYS21, AAP1

Microarray analysis - WT vs TF Deletion (indirect evidence; Reimand 2010, PMID 20385592). Strain BY4741; S288C; R1158. Condition: Standard YPD conditions Dataset ewxtracted from The Longhorn Array Database (LAD). Transcription factor gene deletion. Genes negatively regulated (122):
AGP1, CIT2, DFP3, HSP30, GYP7, YDL124W, YET3, STP4, TSC13, PST1, YDR154C, HSP42, MNN10, SUR2, ATP5, VMA3, SNU13, SPI1, SEC53, YFL032W, PRM8, FMP48, ERG25, ADE6, COX18,
VOA1, FHN1, TPO2, YGR139W, RIE1, RPL16A, RPI1, DPH1, APQ12, NRE1, SNA3, TIM17, IRC9, TIF2, URA1, EMC3, TMA19, SFK1, RPL14A, GMH1, POM33, IRC25, RPS0B, EMA19, ERG3,
REX2, YLR112W, SPE4, YLR230W, MAP1, YLR257W, ATP14, YLR297W, ORM2, RPS22B, YLR374C, STP3, PUN1, URA4, URA5, TSL1, YML084W, APT1, RCH1, ISF1, YMR084W, YPK2, YMR173W-A, YMR181C, DIA1,
YMR316C-A, YNL208W, YNL190W, YNL184C, FPR1, RPL16B, YNL057W, YNL046W, YIP3, YNL043C, CRZ1, PET8, NOP8, RIB4, ARG8, MDH2, SMF1, ARG1, LDS2, IRC10, YOL014W, PLB3, YOR008C-A, IRC23, YOR203W,
TPO4, DGK1, FRE5, YOR385W, YOR392W, YPL247C, RBD2, YPL229W, NIP7, ATG5, YPL142C, YDC1, CIP1, AIM45, TIF6, MEP3, ADE1, UIP3, KTD1, ECM8, PRY1, NET1
